Regulator: NUP62
Type: protein
Organism: Homo sapiens
Identifier: P37198
Protein name: Nuclear pore glycoprotein p62

Targets:
1. NUP62 up-regulates the activity of SASS6 by binding. PMID 24107630
2. NUP62 up-regulates the activity of TUBG1 by binding. PMID 24107630
3. NUP62 is a component of NPC (complex). PMID 27016207
4. NUP62 is a component of p62_complex (complex). PMID 2050741